# HECTD3 (HECT domain E3 ubiquitin protein ligase 3)

Organism: Homo sapiens
Source: UbiBrowser, known E3 ligase substrates

E3 family: HECT

Substrates (6):
- TRIOBP (TRIO and F-actin binding protein): All these findings suggest that HECTD3 may facilitate cell cycle progression via regulating ubiquitination and degradation of Tara; PMID 18194665
- MALT1 (MALT1 paracaspase): PMID 23358872
- CASP9 (caspase 9): HECTD3 can bind and ubiquitinate caspase-9, which leads to inhibiting caspase-9 oligomerization and association with Apaf-1, and results in suppressing caspase-9 activation and inhibiting apoptosis; PMID 28716524
- CASP8 (caspase 8): These findings suggest that caspase-8 ubiquitination by HECTD3 confers cancer cell survival; PMID 24287696
- STX8 (syntaxin 8): Ubiquitinated by HECTD3 (By similarity)
- RAF1 (Raf-1 proto-oncogene, serine/threonine kinase): PMID 28636940
